PAH (Homo sapiens): relations recorded in Recon X
The pairs below are inferred automatically from reactions and complexes. Any citations are for those, not for the pair itself.

PAH catalyses a step that follows the step catalysed by ABCA1 [PMID 200, 9450897, 10574970, 10727395, 14770309, 14770310 and 1 more]; ACE2 [PMID 9450897, 10727395, 10969042, 11384769, 11815627]; BCKDHB [PMID 9450897, 10727395]; GOT1 [PMID 9450897, 10727395]; HACD1 [PMID 8602861, 8661012, 9450897, 10395894, 10721716, 10727395 and 1 more]; HACD2 [PMID 8602861, 8661012, 9450897, 10395894, 10721716, 10727395 and 1 more]; OGDH [PMID 3298976, 4074362, 9450897, 10727395]; OGDHL [PMID 3298976, 4074362, 9450897, 10727395]; PDHA1 [PMID 7317032, 9450897, 10727395]; PDHA2 [PMID 7317032, 9450897, 10727395]; PDHB [PMID 7317032, 9450897, 10727395]; QDPR [PMID 3033643, 3298976, 8262916, 8889590, 9450897, 9642259 and 2 more]; SLC16A10 [PMID 9450897, 10727395, 11827462, 14624363, 15659399]; SLC38A1 [PMID 1348489, 7534987, 8954799, 9450897, 10727395, 10747860 and 9 more]; SLC38A2 [PMID 1348489, 7534987, 8954799, 9450897, 10727395, 10747860 and 9 more]; SLC38A4 [PMID 1348489, 7534987, 8954799, 9450897, 10727395, 10747860 and 9 more]; SLC3A2 [PMID 200, 3298976, 9450897, 10574970, 10727395, 11546643 and 3 more]; SLC43A2 [PMID 9450897, 10727395, 11827462, 14624363, 15659399]; SLC6A14 [PMID 1348489, 7534987, 8954799, 9450897, 10727395, 10747860 and 10 more]; SLC7A1 [PMID 1348489, 7534987, 8954799, 9450897, 10727395, 10747860 and 9 more]; SLC7A2 [PMID 1348489, 7534987, 8954799, 9450897, 10727395, 10747860 and 9 more]; SLC7A3 [PMID 1348489, 7534987, 8954799, 9450897, 10727395, 10747860 and 9 more]; SLC7A6 [PMID 9450897, 10727395, 11546643, 14770309, 14770310, 18195088]; SLC7A7 [PMID 9450897, 10727395, 11546643, 18195088]; SLC7A8 [PMID 200, 9450897, 10574970, 10727395, 14770309, 14770310 and 1 more].
PAH catalyses a step that follows the step catalysed by SPR [PMID 1883349, 8889590, 9450897, 9642259, 10727395, 21555948]; TMEM91 [PMID 9450897, 10727395].
PAH catalyses a step that precedes the step catalysed by ABCA1 [PMID 9450897, 10727395, 14770309, 14770310]; GOT1 [PMID 9450897, 10727395]; PCBD1 [PMID 3298976, 7744010, 8352282, 8444860, 8889590, 9450897 and 2 more]; SLC16A10 [PMID 9450897, 10727395, 11827462]; SLC7A5 [PMID 9450897, 10727395, 14770309, 14770310]; SLC7A6 [PMID 9450897, 10727395, 14770309, 14770310]; TYR [PMID 3298976, 5294951, 6814365, 9450897, 10727395].
PAH controls consumption of 5,6,7,8-tetrahydrobiopterin [PMID 8889590, 9450897, 9642259, 10727395, 21555948]; L-phenylalanine [PMID 9450897, 10727395].
PAH controls production of 4a-hydroxytetrahydrobiopterin [PMID 8889590, 9450897, 9642259, 10727395]; L-tyrosine [PMID 9450897, 10727395].